FGFR1 (fibroblast growth factor receptor 1)
Homo sapiens, iPTMnet

Substrates (phosphorylation sites) (8):
- PDK1 (pyruvate dehydrogenase kinase 1): Y136 (neXtProt); Y243 (neXtProt); Y244 (neXtProt); Y136 (SIGNOR); Y243 (SIGNOR); Y244 (SIGNOR); Y136 (UniProt); Y243 (UniProt); Y244 (UniProt); PMID 22195962
- ACAT1 (acetyl-CoA acetyltransferase 1): Y407 (SIGNOR); PMID 27867011
- SYNCRIP (synaptotagmin binding cytoplasmic RNA interacting protein): Y373 (SIGNOR); PMID 12601080
- CTTN (cortactin): Y446 (SIGNOR); PMID 12601080
- AMOTL2 (angiomotin like 2): Y107 (SIGNOR); PMID 21937427
- BCAR1 (BCAR1 scaffold protein, Cas family member): Y128 (SIGNOR); Y249 (SIGNOR); Y306 (SIGNOR); Y327 (SIGNOR); Y410 (SIGNOR); PMID 11019781, 12601080
- LDHA (lactate dehydrogenase A): Y10 (SIGNOR); Y83 (SIGNOR); PMID 21969607
- FGFR1 (fibroblast growth factor receptor 1): Y463 (neXtProt); Y583 (neXtProt); Y585 (neXtProt); Y653 (neXtProt); Y654 (neXtProt); Y730 (neXtProt); Y766 (neXtProt); Y154 (SIGNOR); Y280 (SIGNOR); Y307 (SIGNOR); Y605 (SIGNOR); Y463 (UniProt); Y583 (UniProt); Y585 (UniProt); Y653 (UniProt); Y654 (UniProt); Y730 (UniProt); Y766 (UniProt); PMID 16507368, 8622701, 1656221, 8443592, 12601080, 19224897, 19665973
